# RALGAPA1
Organism: Homo sapiens
Identifier: Q6GYQ0
Protein name: Ral GTPase-activating protein subunit alpha-1

Regulation collected from pathway and interaction resources:
1. ATM (Serine-protein kinase ATM) acts on RALGAPA1 [SPIKE; PMID 17525332]
2. Signalling regulators without a cited paper, each inhibits RALGAPA1: AKT3 [KEGG]
3. FOXP3 (Forkhead box protein P3) regulates transcription of RALGAPA1 [HTRIdb; PMID 20554955]

Intercellular roles and location: intracellular, transmembrane